Relations between molecules in a Homo sapiens pathway from INOH.
Pathway Commons derived these pairs by rule from the database's reactions. Any PMIDs belong to those reactions, and may not test the pair. Where INOH names a whole class, such as kinases, every member is listed, tested or not.

Each of 2-Oxo-glutaric acid, 2-oxoadipic acid, L-glutamic acid, L-2-aminoadipic acid is consumed under control of AADAT.
Each of 2-Oxo-glutaric acid, L-2-aminoadipic acid is used to produce 2-oxoadipic acid, L-glutamic acid.
Each of 2-oxoadipic acid, L-glutamic acid is used to produce 2-Oxo-glutaric acid, L-2-aminoadipic acid.
AADAT controls production of 2-Oxo-glutaric acid, 2-oxoadipic acid, L-2-aminoadipic acid, L-glutamic acid.
2-Oxo-glutaric acid reacts with L-2-aminoadipic acid.
2-oxoadipic acid reacts with L-glutamic acid.

Genes (1): AADAT
Small molecules (4): 2-Oxo-glutaric acid; 2-oxoadipic acid; L-2-aminoadipic acid; L-glutamic acid

Pathway: L-2-Amino-adipic acid + 2-Oxo-glutaric acid = 2-Oxo-adipic acid + L-Glutamic acid ( Lysine degradation )